An Integrated Analysis of Network Pharmacology and Experimental Validation to Reveal the Mechanism of Chinese Medicine Formula Naotaifang in Treating Cerebral Ischemia-Reperfusion Injury
An Integrated Analysis of Network Pharmacology and Experimental Validation to Reveal the Mechanism of Chinese Medicine Formula Naotaifang in Treating Cerebral Ischemia-Reperfusion Injury. Tong Yang, et al. Drug Des Devel Ther. 2021;15:3783-3808. PMC8434864, F16

Proposed scheme of NTF suppressed cerebral ischemia-reperfusion induced apoptosis via STAT3/PI3K/AKT signaling pathway. Our results suggest that NTF pretreatment upregulated p-STAT3, PI3K, p-AKT proteins expression, increased the Bcl-2/Bax ratio, alleviated neurological evaluation, reduced infarct volume and apoptosis-positive cells, increased the density of dendritic spines and survival of neurons in cortex and hippocampus sections.
